(7R)-7-hydroxyluteothin (cpd47881) in ModelSEED biochemistry

formula C22H25NO6, charge 0, mass 399.443; SMILES COc1oc([C@H](O)C/C(C)=C/C(C)=C/c2ccc([N+](=O)[O-])cc2)c(C)c(=O)c1C; InChIKey ROROIGVKZSMGBC-ITYHFVEESA-N

MetaCyc CPD-21807

Formed in:
- O2 + 2 H+ + 2 Reduced-ferredoxins + luteothin <=> H2O + 2 Oxidized-ferredoxins + (7R)-7-hydroxyluteothin (rxn59641)
Consumed in:
- (7R)-7-hydroxyluteothin <=> H2O + dehydroluteothin (rxn57732)
- O2 + 2 H+ + 2 Reduced-ferredoxins + (7R)-7-hydroxyluteothin <=> 2 H2O + Aureothin + 2 Oxidized-ferredoxins (rxn60407)